microRNA: hsa-miR-454-3p
Species: Gallus gallus
Database: miRTarBase
Content: experimentally tested microRNA to target interactions; genes are those of the organism named

Repressed targets with strong evidence (1):
- SBF2 (SET binding factor 2): Luciferase reporter assay, RNA-seq, Immunofluorescence, qRT-PCR; PMID 32655617
